Organism: Homo sapiens

Complexes listed under this subunit:
1. MITOK-MITOSUR mitochondrial potassium channel complex: [this subunit], ABCB8 [ComplexPortal; PMID 14755292, 32653860, 31435016]

Subunit: CCDC51